Curated chemical-gene interactions, Comparative Toxicogenomics Database
Organism: Homo sapiens

Interactions in context:
- [beta-thujone co-treated with linalyl acetate co-treated with the compound co-treated with linalool co-treated with Camphor co-treated with myrcene co-treated with Eucalyptol co-treated with caryophyllene co-treated with spathulenol] results in decreased expression of ACACA mRNA (PMID 38000518)
- [beta-thujone co-treated with linalyl acetate co-treated with the compound co-treated with linalool co-treated with Camphor co-treated with myrcene co-treated with Eucalyptol co-treated with caryophyllene co-treated with spathulenol] results in increased expression of ACACB mRNA (PMID 38000518)
- [beta-thujone co-treated with linalyl acetate co-treated with the compound co-treated with linalool co-treated with Camphor co-treated with myrcene co-treated with Eucalyptol co-treated with caryophyllene co-treated with spathulenol] results in decreased expression of ACLY mRNA (PMID 38000518)
- [beta-thujone co-treated with linalyl acetate co-treated with the compound co-treated with linalool co-treated with Camphor co-treated with myrcene co-treated with Eucalyptol co-treated with caryophyllene co-treated with spathulenol] results in decreased expression of ACTA2 mRNA (PMID 38000518)
- [beta-thujone co-treated with linalyl acetate co-treated with the compound co-treated with linalool co-treated with Camphor co-treated with myrcene co-treated with Eucalyptol co-treated with caryophyllene co-treated with spathulenol] results in increased expression of AHR mRNA (PMID 38000518)
- [beta-thujone co-treated with linalyl acetate co-treated with the compound co-treated with linalool co-treated with Camphor co-treated with myrcene co-treated with Eucalyptol co-treated with caryophyllene co-treated with spathulenol] results in increased expression of AKT1 mRNA (PMID 38000518)
- [beta-thujone co-treated with linalyl acetate co-treated with the compound co-treated with linalool co-treated with Camphor co-treated with myrcene co-treated with Eucalyptol co-treated with caryophyllene co-treated with spathulenol] results in decreased expression of CAT mRNA (PMID 38000518)
- [beta-thujone co-treated with linalyl acetate co-treated with the compound co-treated with linalool co-treated with Camphor co-treated with myrcene co-treated with Eucalyptol co-treated with caryophyllene co-treated with spathulenol] results in decreased expression of COL1A1 mRNA (PMID 38000518)
- [beta-thujone co-treated with linalyl acetate co-treated with the compound co-treated with linalool co-treated with Camphor co-treated with myrcene co-treated with Eucalyptol co-treated with caryophyllene co-treated with spathulenol] results in increased expression of CPT1A mRNA (PMID 38000518)
- [beta-thujone co-treated with linalyl acetate co-treated with the compound co-treated with linalool co-treated with Camphor co-treated with myrcene co-treated with Eucalyptol co-treated with caryophyllene co-treated with spathulenol] results in increased expression of CPT2 mRNA (PMID 38000518)
- [beta-thujone co-treated with linalyl acetate co-treated with the compound co-treated with linalool co-treated with Camphor co-treated with myrcene co-treated with Eucalyptol co-treated with caryophyllene co-treated with spathulenol] results in increased expression of CTGF mRNA (PMID 38000518)
- [beta-thujone co-treated with linalyl acetate co-treated with the compound co-treated with linalool co-treated with Camphor co-treated with myrcene co-treated with Eucalyptol co-treated with caryophyllene co-treated with spathulenol] results in increased expression of CYP1A1 mRNA (PMID 38000518)
- [beta-thujone co-treated with linalyl acetate co-treated with the compound co-treated with linalool co-treated with Camphor co-treated with myrcene co-treated with Eucalyptol co-treated with caryophyllene co-treated with spathulenol] results in increased expression of DGAT1 mRNA (PMID 38000518)
- [beta-thujone co-treated with linalyl acetate co-treated with the compound co-treated with linalool co-treated with Camphor co-treated with myrcene co-treated with Eucalyptol co-treated with caryophyllene co-treated with spathulenol] results in increased expression of FASN mRNA (PMID 38000518)
- [beta-thujone co-treated with linalyl acetate co-treated with the compound co-treated with linalool co-treated with Camphor co-treated with myrcene co-treated with Eucalyptol co-treated with caryophyllene co-treated with spathulenol] results in increased expression of FOXO1 mRNA (PMID 38000518)
- [beta-thujone co-treated with linalyl acetate co-treated with the compound co-treated with linalool co-treated with Camphor co-treated with myrcene co-treated with Eucalyptol co-treated with caryophyllene co-treated with spathulenol] results in increased expression of GPX1 mRNA (PMID 38000518)
- [beta-thujone co-treated with linalyl acetate co-treated with the compound co-treated with linalool co-treated with Camphor co-treated with myrcene co-treated with Eucalyptol co-treated with caryophyllene co-treated with spathulenol] results in increased expression of GSR mRNA (PMID 38000518)
- [beta-thujone co-treated with linalyl acetate co-treated with the compound co-treated with linalool co-treated with Camphor co-treated with myrcene co-treated with Eucalyptol co-treated with caryophyllene co-treated with spathulenol] results in increased expression of MLYCD mRNA (PMID 38000518)
- [beta-thujone co-treated with linalyl acetate co-treated with the compound co-treated with linalool co-treated with Camphor co-treated with myrcene co-treated with Eucalyptol co-treated with caryophyllene co-treated with spathulenol] results in increased expression of NFE2L2 mRNA (PMID 38000518)
- [beta-thujone co-treated with linalyl acetate co-treated with the compound co-treated with linalool co-treated with Camphor co-treated with myrcene co-treated with Eucalyptol co-treated with caryophyllene co-treated with spathulenol] results in increased expression of NFKB1 mRNA (PMID 38000518)
- [beta-thujone co-treated with linalyl acetate co-treated with the compound co-treated with linalool co-treated with Camphor co-treated with myrcene co-treated with Eucalyptol co-treated with caryophyllene co-treated with spathulenol] results in increased expression of PPARA mRNA (PMID 38000518)
- [beta-thujone co-treated with linalyl acetate co-treated with the compound co-treated with linalool co-treated with Camphor co-treated with myrcene co-treated with Eucalyptol co-treated with caryophyllene co-treated with spathulenol] results in increased expression of PTGS1 mRNA (PMID 38000518)
- [beta-thujone co-treated with linalyl acetate co-treated with the compound co-treated with linalool co-treated with Camphor co-treated with myrcene co-treated with Eucalyptol co-treated with caryophyllene co-treated with spathulenol] results in increased expression of SNAI1 mRNA (PMID 38000518)
- [beta-thujone co-treated with linalyl acetate co-treated with the compound co-treated with linalool co-treated with Camphor co-treated with myrcene co-treated with Eucalyptol co-treated with caryophyllene co-treated with spathulenol] results in increased expression of SOD1 mRNA (PMID 38000518)
- [beta-thujone co-treated with linalyl acetate co-treated with the compound co-treated with linalool co-treated with Camphor co-treated with myrcene co-treated with Eucalyptol co-treated with caryophyllene co-treated with spathulenol] results in decreased expression of TGFB1 mRNA (PMID 38000518)
- [beta-thujone co-treated with linalyl acetate co-treated with the compound co-treated with linalool co-treated with Camphor co-treated with myrcene co-treated with Eucalyptol co-treated with caryophyllene co-treated with spathulenol] results in increased expression of ZEB1 mRNA (PMID 38000518)
- [beta-thujone co-treated with linalyl acetate co-treated with the compound co-treated with linalool co-treated with Camphor co-treated with myrcene co-treated with Eucalyptol co-treated with caryophyllene co-treated with spathulenol] results in increased expression of ZEB2 mRNA (PMID 38000518)

Effects on cell and tissue processes:
- [beta-thujone co-treated with linalyl acetate co-treated with the compound co-treated with linalool co-treated with Camphor co-treated with myrcene co-treated with Eucalyptol co-treated with caryophyllene co-treated with spathulenol] results in increased positive regulation of actin filament depolymerization, in Liver, Hepatic Stellate Cells, Cell Line (PMID 38000518)
- [beta-thujone co-treated with linalyl acetate co-treated with the compound co-treated with linalool co-treated with Camphor co-treated with myrcene co-treated with Eucalyptol co-treated with caryophyllene co-treated with spathulenol] results in increased positive regulation of reactive oxygen species biosynthetic process, in Liver, Hepatic Stellate Cells, Cell Line (PMID 38000518)
- [beta-thujone co-treated with linalyl acetate co-treated with the compound co-treated with linalool co-treated with Camphor co-treated with myrcene co-treated with Eucalyptol co-treated with caryophyllene co-treated with spathulenol] results in increased positive regulation of triglyceride biosynthetic process, in Liver, Hepatic Stellate Cells, Cell Line (PMID 38000518)

Compound: sabinene (MeSH C035127)
